NtrC regulon
Polaromonas naphthalenivorans CJ2, RegPrecise 3

Biological process: Nitrogen assimilation
Effector: Phosphorylated NtrB, signal histidine kinase
Regulator family: Fis
Regulator locus tag: Pnap_2777
Regulog: NtrC - Comamonadaceae
Regulator type: Transcription factor
Regulation mode: activator (repressor)
Size: 10 genes in 3 operons
Method: comparative genomics reconstruction; positions are relative to the first gene's start codon

Regulated operons:
- glnA-ntrZ-ntrB-ntrC. Sites: GGCCCTGAATTGGTGCG at -250 (score 4.6); CGCACTTTTTTGGTGCT at -200 (score 5). Genes: glnA (Pnap_2780): Glutamine synthetase type I (EC 6.3.1.2); ntrZ (Pnap_2779): Conserved hypothetical signal peptide protein; ntrB (Pnap_2778): putative nitrogen regulation protein NR(II); ntrC (Pnap_2777): Nitrogen regulation protein NR(I), Fis family.
- nrtA-nrtB-nrtC-narK. Site: GGCGCCGAAATGGTGCA at -334 (score 4.7). Genes: nrtA (Pnap_1414): Nitrate ABC transporter, substrate-binding component; nrtB (Pnap_1413): Nitrate ABC transporter, permease component; nrtC (Pnap_1412): Nitrate ABC transporter, ATP-binding component; narK (Pnap_1411): Nitrate/nitrite antiporter.
- glnK-amtB. Sites: TGCATCAAAGTTGTGCA at -319 (score 4.7); TGCATCATGATGGTGCG at -295 (score 4.5). Genes: glnK (Pnap_0120): Nitrogen regulatory protein P-II; amtB (Pnap_0121): Ammonium transporter.
